Pathway figure: MTOR Signaling Pathway in Multiple Sclerosis; from Animal Models to Human Data
Paper: The mTOR Signaling Pathway in Multiple Sclerosis; from Animal Models to Human Data. Aigli G. Vakrakou, et al. Int J Mol Sci. 2022 Aug;23(15):8077. PMC9332053, F1
Candidate Homo sapiens genes, from OCR of the figure and alias matching: BPI, RHEB, MTOR, DEPTOR, MLST8, TSC1, SGK1, RICTOR, IL1B
Candidate Mus musculus genes, from OCR of the figure and alias matching: Bpi, Rheb, Mtor, Deptor, Mlst8, Tsc1, Sgk1, Rictor

Caption: mTOR signaling pathway. mTOR is activated by the presence of growth factors, glucose, amino acids, WNT at the cell-surface, and by several intracellular clues. Signaling to mTORC1 is stimulated by growth factors, WNT via PI3K/AKT signaling. In an environment with sufficient nutrients, the autophagy process is negatively regulated by mTOR. AMPK activation, starvation, or hypoxia inhibit mTOR. Rapamycin, the inhibitor of mTOR, represses autophagy, and regulates inflammation. There is cross-talk between inflammasomes and autophagy to maintain homeostasis among the inflammatory response against pathogens and inhibition of disproportionate inflammation. During mTOR inhibition of autophagy, NLRP3 inflammasome activation is enhanced, and this effect is reversed after rapamycin treatment. Metformin enhances autophagy and inhibits NLRP3 inflammasome via AMPK/mTOR signaling inhibition. mTOR is implicated in several biological processes: protein translation, cell growth/cycle progression, lipid synthesis, and mitochondrial metabolism. Created with BioRender.com. 4EBP1: eukaryotic translation initiation factor 4E-binding protein 1; AMPK: AMP-activated protein kinase; ASC: C-terminal caspase recruitment domain; mTOR: mammalian target of rapamycin; NLRP3: nucleotide-binding oligomerization domain (NOD)-like receptor protein 3; RAG: regulator; RHEB: ras homolog enriched in brain; S6 Kinase 1: ribosomal protein S6 kinase beta-1; TSC: tuberous sclerosis complex. Figure created with BioRender.com (last accessed on 16 July 2022).
